Equation: 2-amino-4-hydroxypteridine + H2O + H(+) = 2,4-dihydroxypteridine + NH4(+)
Left side:
- 2-amino-4-hydroxypteridine [2-aminopteridin-4-ol]: CHEBI:18265; formula C6H5N5O, charge 0; SMILES Nc1nc(O)c2nccnc2n1
- H2O [water]: CHEBI:15377; formula H2O, charge 0; SMILES O
- H(+) [hydron]: CHEBI:15378; formula H, charge 1; SMILES [H+]
Right side:
- 2,4-dihydroxypteridine [lumazine]: CHEBI:16489; formula C6H4N4O2, charge 0; SMILES Oc1nc(O)c2nccnc2n1
- NH4(+) [ammonium]: CHEBI:28938; formula H4N, charge 1; SMILES [NH4+]
Reaction SMILES (left to right): NC1=NC2=NC=CN=C2C(O)=N1.[H]O[H].[H+]>>OC1=NC2=C(N=CC=N2)C(O)=N1.[H][N+]([H])([H])[H]
Status: approved, chemically balanced.
Specific form of: a 2-amino-4-hydroxypteridine + H2O + H(+) = a 2,4-dihydroxypteridine + NH4(+) (RHEA:36055)

Literature: PMID:13654299, PMID:5821022

Enzyme classification: EC 3.5.4.11, pterin deaminase
Gene Ontology function: GO:0050228 pterin deaminase activity
Cross-references: KEGG R02815
Rhea entry RHEA:11904.
